5'-deoxyadenosine (Homo sapiens): relations recorded in HumanCyc
The pairs below are inferred automatically from reactions and complexes. Any citations are for those, not for the pair itself.

5'-deoxyadenosine is produced from acetyl-CoA(4-); hydrogen donor.